Chlorpyrifos
organism not stated, Comparative Toxicogenomics Database, MeSH D004390

Chlorpyrifos results in increased activity of protein:
- CASP3, CASP7 (PMID 19167454)

Chlorpyrifos results in decreased activity of protein:
- ACHE (PMID 21948870)

Chlorpyrifos binds to protein:
- AHR (PMID 32526215)

Chlorpyrifos results in increased expression of mRNA:
- HMOX1 (PMID 19167454)

Effects on cell and tissue processes:
- Chlorpyrifos affects positive regulation of cell death, in Neurons (PMID 23416140)
